A drug

## Properties
- Formula: C9H7N3O3S. C4H6O6
- Exact mass: 387.0372
- Mol weight: 387.32

## Efficacy
- Antibacterial

## Class
- Antibacterial
- DG01553  5-Nitrofuran antibacterial

This drug is Furazolium tartrate (USAN).
KEGG drug D04275

## Classification
- Drug groups > Antibacterial > DG01553  5-Nitrofuran antibacterial > DG01530  Furazolium
- Antimicrobials > Antibacterials > Bactericidal action > 5-Nitrofurans

## Comment
- 5-Nitrofuran derivative
- Chemical structure group: DG01530

## Cross-references
- CAS: 17692-15-8
- PubChem: 47206209
- LigandBox: D04275
